LAMTOR1: pathway-derived functional interactions
Reactome functional interaction network. Organism: Homo sapiens.

- LAMTOR1 acts on [activation] FKBP1A.
- LAMTOR1 inhibits (-) [inhibition, same complex, same reaction, shared input] AKT1S1.
- LAMTOR1 inhibits (-) [inhibition, same complex, shared input] YWHAB.
- LAMTOR1 is acted on by [activation] CASTOR1, CASTOR2, FLCN, FNIP1, FNIP2, SAMTOR, SESN1, SESN2, TSC1, TSC2.
- LAMTOR1 is acted on by [catalysis] AKT1, PRKAA1, PRKAA2, PRKAB1, PRKAB2, PRKAG1, PRKAG2, PRKAG3.
- LAMTOR1 is functionally linked, without direction, to [activation, catalysis, inhibition] EIF4E, EIF4EBP1, RPS6KB1.
- LAMTOR1 is functionally linked, without direction, to [activation, inhibition] DEPDC5, ITFG2, KICS2, KPTN, MIOS, NPRL2, NPRL3, SEC13, SEH1L, SZT2, WDR24, WDR59.
- LAMTOR1 is functionally linked, without direction, to [catalysis, inhibition] MAF1.
- LAMTOR1 is functionally linked, without direction, to [same complex, same reaction, shared input] LAMTOR2, LAMTOR3, LAMTOR4, LAMTOR5, MLST8, MTOR, RHEB, RPTOR, RRAGA, RRAGB, RRAGC, RRAGD, SLC38A9.
- LAMTOR1 is functionally linked, without direction, to [same complex, shared input] ATG101, ATG13, RB1CC1, ULK1.
- LAMTOR1 is functionally linked, without direction, to [same complex] ATP6V0B, ATP6V0C, ATP6V0D1, ATP6V0D2, ATP6V0E1, ATP6V0E2, ATP6V1A, ATP6V1B1, ATP6V1B2, ATP6V1C1, ATP6V1C2, ATP6V1D, ATP6V1E1, ATP6V1E2, ATP6V1F, ATP6V1G1, ATP6V1G2, ATP6V1G3, ATP6V1H, TCIRG1.
- LAMTOR1 is inhibited by (-) [inhibition] SH3BP4.